marneral synthase
EC 5.4.99.53
Class: Isomerases > Intramolecular transferases > Transferring other groups
Systematic name: (3S)-2,3-epoxy-2,3-dihydrosqualene mutase (cyclizing, marneral-forming)

[Reaction]
  (3S)-2,3-epoxy-2,3-dihydrosqualene = marneral

[Reactions in KEGG]
  (S)-2,3-Epoxysqualene <=> Marneral (R09913)

[Substrates]
  (3S)-2,3-epoxy-2,3-dihydrosqualene

[Products]
  marneral

[Pathways]
  Sesquiterpenoid and triterpenoid biosynthesis (map00909)
  Biosynthesis of secondary metabolites (map01110)

[Comment]
  Marneral is a triterpenoid formed by Grob fragmentation of the A ring of 2,3-epoxy-2,3-dihydrosqualene during cyclization.

[Orthologs]
  marneral synthase (MRN1, K16207): Arabidopsis MRN1

[History]
  EC 5.4.99.53 created 2011

[References]
  Xiong Q et al. An Arabidopsis oxidosqualene cyclase catalyzes iridal skeleton formation by Grob  fragmentation. Angew Chem Int Ed Engl 45:1285-8 (2006) PMID:16425307
